Organism: Homo sapiens
Assembly: Homodimer

Components:
ATF4 (Cyclic AMP-dependent transcription factor ATF-4, UniProt P18848), 2 copies

Evidence: physical interaction evidence used in manual assertion (ECO:0000353); intact:EBI-26588475
References: PMID 23661758, PMID 28186491, PMID 28566324

Complex: bZIP transcription factor complex, ATF4-ATF4
Complex Portal accession: CPX-6521
Also called: ATF4 transcription factor complex

Transcription factor complex which binds to a specific DNA consensus sequence to regulate transcription. ATF4 coordinates the general retrograde response to stress, acting downstream of the integrated stress response signaling pathways to decrease global translation.

Properties: Dimerization is mediated by the basic leucine-zipper (bZIP) 60-80 amino acid domain, consisting of a highly conserved DNA binding basic region and a more diversified leucine zipper dimerization region. The latter domain adopts an alpha helical structure where leucine, or leucine-like, side chains line up on the same side of the helix and interact with the alpha helix of the leucine zipper of the other family member to enable dimer formation. DNA binding specificity appears to be linked to low-affinity binding sites which guide transcription factors to their cognate target sites.

Gene Ontology: nucleus (GO:0005634); regulation of transcription by RNA polymerase II (GO:0006357); RNA polymerase II transcription regulatory region sequence-specific DNA binding (GO:0000977); DNA-binding transcription factor activity, RNA polymerase II-specific (GO:0000981); RNA polymerase II transcription regulator complex (GO:0090575); integrated stress response signaling (GO:0140467)